Caption: A Pathway related to energetic metabolism showing significantly altered metabolites using box and whiskers plots (statistical test was linear mixed-effects model with the correction for multiple test comparisons, FDR p-value < 0.05). In this, the box ranges from the first to the third quartile, and the center the median value, while the whiskers extend from each quartile to the minimum or maximum values. The graph shows normalized abundance of the metabolite in the Y-axis and age group in the X-axis. All metabolites were from GC-QTOF-MS (n = 63, n = 64, n = 58 of biologically independent samples for Infants, Mothers, and Grandmothers groups, respectively), except when explicitly noted as from MSI-CE-MS (n = 54, n = 62, n = 55 of biologically independent samples for Infants, Mothers, and Grandmothers groups, respectively). B Pathways related to endogenous and microbial metabolism of tryptophan showing significantly altered metabolites using box and whiskers plots (statistical test was linear mixed-effects model with the correction for multiple test comparisons, FDR p-value < 0.05). In this, the box ranges from the first to the third quartile, and the center the median value, while the whiskers extend from each quartile to the minimum or maximum values. The graph shows normalized abundance of the metabolite in the Y-axis and age group in the X-axis. All metabolites were from GC-QTOF-MS (n = 63, n = 64, n = 58 of biologically independent samples for Infants, Mothers and Grandmothers groups, respectively), except when explicitly noted as from MSI-CE-MS (n = 54, n = 62, n = 55 of biologically independent samples for Infants, Mothers and Grandmothers groups, respectively). For A and B pathways, names highlighted in gold indicate that the metabolite is increased with age, while names in blue indicate that the metabolite decreases with age. *p < 0.05; **p < 0.01; ***p < 0.001, exact p-values and FDR p-values are provided in Supplementary Data 1 and 2. Source data are provided as a Source Data file. Icons were created using biorender.com
Paper: Comparative characterization of the infant gut microbiome and their maternal lineage by a multi-omics approach. Tomás Clive Barker-Tejeda, et al. Nat Commun. 2024;15(NA). PMC11001937, F4
Pathway figure: Other metabolic pathways of interest altered by age
